Relations of Homo sapiens LINC00623 in Comparative Toxicogenomics Database, through Pathway Commons
Gene-to-gene relations here were derived automatically, often by joining two papers through a shared chemical. They need not mean that one gene acts on the other.

LINC00623 has its expression controlled by NOG [PMID 27188386].
LINC00623 is affected by 5-aza-2'-deoxycytidine [PMID 23300844]; aflatoxin B1 [PMID 27153756]; cisplatin [PMID 23300844]; dorsomorphin [PMID 27188386]; phenylmercury acetate [PMID 27188386]; silicon dioxide [PMID 25895662]; sunitinib [PMID 31533062]; temozolomide [PMID 31758290]; trichostatin A [PMID 27188386]; valproic acid [PMID 27188386].